# acetylornithine aminotransferase / N-succinyldiaminopimelate aminotransferase (Alanine--glyoxylate aminotransferase 2 homolog 1, mitochondrial, AGT2, UniProt Q940M2)

Organism: Arabidopsis thaliana
EC: 2.6.1.44
Copies in the complex: 2

## Reactions catalysed
N-Acetyl-L-glutamate 5-semialdehyde + L-Glutamic acid => Oxoglutaric acid + N-Acetylornithine